2-(S-Glutathionyl)acetyl glutathione + H2O <=> 2-S-Glutathionyl acetate + Glutathione
KEGG reaction R07124

[Equation]
2-(S-Glutathionyl)acetyl glutathione + H2O <=> 2-S-Glutathionyl acetate + Glutathione

[Compounds]
  H2O (C00001, H2O)
  Glutathione (C00051, C10H17N3O6S)
  2-S-Glutathionyl acetate (C14862, C12H19N3O8S)
  2-(S-Glutathionyl)acetyl glutathione (C14863, C22H34N6O13S2)

[Substrate-product pairs]
  Glutathione / 2-(S-Glutathionyl)acetyl glutathione (RC00004)
  2-S-Glutathionyl acetate / 2-(S-Glutathionyl)acetyl glutathione (RC00014)

[Pathways]
  Metabolism of xenobiotics by cytochrome P450 (map00980)

[Comment]
  hydration
